PFOS-mediated epigenetic perturbation in BCa
Pharmacokinetics and Pharmacodynamics of Perfluorooctane Sulfonate (PFOS) and Its Role in the Development and Progression of Prostate, Ovarian and Breast Cancers. Uche Okuu Arunsi, et al. Cancers (Basel). 2025 Nov;17(21). PMC12609813, F14

Mechanism of PFOS-mediated epigenetic perturbation in BCa. The figure illustrates how PFOS exposure induces epigenetic reprogramming through alterations in DNA methylation (5mC) and histone modifications. These changes disrupt the expression of genes regulating cell adhesion molecules such as β-integrin, E-cadherin, and occludin, compromising extracellular matrix integrity. The resulting epigenetic dysregulation hijacks cell growth signaling pathways such as ERK, AP-1, Cylin D1, and CDK4, promoting uncontrolled proliferation and contributing to BCa progression. Generated with BioRender (https://app.biorender.com, accessed on 29 October 2025)

Automatic matches of the figure's words to Homo sapiens gene names (unchecked): EPHB2, MAPK1, MAPK3, FOS, FOSB, JUN, JUNB, JUND, CRK, MAPK14, AIMP2, GRAP2, AHSA1, POLDIP2, MAPK11, MAPK12, MAPK13, CDH1, FZR1, CCND1, CDKN1A, TCEAL1, NSG1, H3P16
